Possible Homo sapiens genes, matched automatically to the figure's text: MT-CO1, MT-CO2, PGF, PGD

Caption: PGE2biosynthetic pathway
Paper: Multifaceted roles of PGE2 in inflammation and cancer. Masako Nakanishi, et al. Semin Immunopathol. ;35(2):123-137. PMC3568185, F1
Pathway figure: PGE2biosynthetic pathway
